Organism: Caulobacter sp. (strain K31)

Sub-pathway: chorismate from D-erythrose 4-phosphate and phosphoenolpyruvate
Step 2 of 7: 3-dehydroquinate synthase, gene aroB (Caul_0721), UniProt B0T8F3, EC 4.2.3.4
  7-phospho-2-dehydro-3-deoxy-D-arabino-heptonate = 3-dehydroquinate + phosphate [RHEA:21968]
  Cofactors: Co(2+), Zn(2+), NAD(+)
  Location: Cytoplasm
  Evidence for the pathway: by sequence model
Step 3 of 7: 3-dehydroquinate dehydratase, gene aroQ (Caul_2566), UniProt B0SXA8, EC 4.2.1.10
  3-dehydroquinate = 3-dehydroshikimate + H2O [RHEA:21096]
  Evidence for the pathway: by sequence model
Step 6 of 7: 3-phosphoshikimate 1-carboxyvinyltransferase, gene aroA (Caul_0101), UniProt B0T270, EC 2.5.1.19
  3-phosphoshikimate + phosphoenolpyruvate => 5-O-(1-carboxyvinyl)-3-phosphoshikimate + phosphate [RHEA:21256]
  Location: Cytoplasm
  Evidence for the pathway: by sequence model

Pathway: chorismate biosynthesis (metabolic intermediate biosynthesis) in Caulobacter sp. (strain K31).
